BioModels BIOMD0000001077, file model_jakstat_pa.xml: Adlung2021 - Cell-to-cell variability in JAK2/STAT5 pathway 

A mathematical model for cell-to-cell variability in JAK2/STAT5 pathway components and cytoplasmic volumes defines survival threshold in erythroid progenitor cells

Compartments: cyt (size 0.4); nuc (size 0.275)

Species
- EpoRJAK2: in cyt; initial 1
- EpoRpJAK2: in cyt; initial 1
- p1EpoRpJAK2: in cyt; initial 1
- p2EpoRpJAK2: in cyt; initial 1
- p12EpoRpJAK2: in cyt; initial 1
- SHP1: in cyt; initial 1
- SHP1Act: in cyt; initial 1
- STAT5: in cyt; initial 1
- pSTAT5: in cyt; initial 1
- npSTAT5: in nuc; initial 1
- CISnRNA1: in nuc; initial 1
- CISnRNA2: in nuc; initial 1
- CISRNA: in cyt; initial 1
- CIS: in cyt; initial 1
- SOCS3: in cyt; initial 1

Reactions
1. v_0: EpoRJAK2 => EpoRpJAK2
   modifier: SOCS3 (lowers the rate)
   rate = cyt * Epo * EpoRJAK2 * JAK2ActEpo / (SOCS3 * SOCS3Inh / SOCS3Eqc + 1)
2. v_1: EpoRpJAK2 => EpoRJAK2
   modifier: SHP1Act (raises the rate)
   rate = cyt * DeaEpoRJAKActSHP1 * EpoRpJAK2 * SHP1Act / SHP1ActEpoR
3. v_2: EpoRpJAK2 => p1EpoRpJAK2
   modifier: SOCS3 (lowers the rate)
   rate = cyt * EpoRpJAK2 * EpoRActJAK2 / (SOCS3 * SOCS3Inh / SOCS3Eqc + 1)
4. v_3: EpoRpJAK2 => p2EpoRpJAK2
   modifier: SOCS3 (lowers the rate)
   rate = cyt * 3 * EpoRpJAK2 * EpoRActJAK2 / (SOCS3 * SOCS3Inh / SOCS3Eqc + 1)
5. v_4: p1EpoRpJAK2 => p12EpoRpJAK2
   modifier: SOCS3 (lowers the rate)
   rate = cyt * 3 * EpoRActJAK2 * p1EpoRpJAK2 / (SOCS3 * SOCS3Inh / SOCS3Eqc + 1)
6. v_5: p2EpoRpJAK2 => p12EpoRpJAK2
   modifier: SOCS3 (lowers the rate)
   rate = cyt * EpoRActJAK2 * p2EpoRpJAK2 / (SOCS3 * SOCS3Inh / SOCS3Eqc + 1)
7. v_6: p1EpoRpJAK2 => EpoRJAK2
   modifier: SHP1Act (raises the rate)
   rate = cyt * DeaEpoRJAKActSHP1 * SHP1Act * p1EpoRpJAK2 / SHP1ActEpoR
8. v_7: p2EpoRpJAK2 => EpoRJAK2
   modifier: SHP1Act (raises the rate)
   rate = cyt * DeaEpoRJAKActSHP1 * SHP1Act * p2EpoRpJAK2 / SHP1ActEpoR
9. v_8: p12EpoRpJAK2 => EpoRJAK2
   modifier: SHP1Act (raises the rate)
   rate = cyt * DeaEpoRJAKActSHP1 * SHP1Act * p12EpoRpJAK2 / SHP1ActEpoR
10. v_11: (nothing) => SHP1Act
   modifiers: EpoRpJAK2 (raises the rate), SHP1 (raises the rate), p12EpoRpJAK2 (raises the rate), p1EpoRpJAK2 (raises the rate), p2EpoRpJAK2 (raises the rate)
   rate = cyt * SHP1 * SHP1ActEpoR * (EpoRpJAK2 + p12EpoRpJAK2 + p1EpoRpJAK2 + p2EpoRpJAK2)
11. v_12: SHP1Act => (nothing)
   rate = cyt * SHP1Dea * SHP1Act
12. v_13: STAT5 => pSTAT5
   modifiers: EpoRpJAK2 (raises the rate), SOCS3 (lowers the rate), p12EpoRpJAK2 (raises the rate), p1EpoRpJAK2 (raises the rate), p2EpoRpJAK2 (raises the rate)
   rate = cyt * STAT5 * STAT5ActJAK2 * (EpoRpJAK2 + p12EpoRpJAK2 + p1EpoRpJAK2 + p2EpoRpJAK2) / (SOCS3 * SOCS3Inh / SOCS3Eqc + 1)
13. v_14: STAT5 => pSTAT5
   modifiers: CIS (lowers the rate), SOCS3 (lowers the rate), p12EpoRpJAK2 (raises the rate), p1EpoRpJAK2 (raises the rate)
   rate = cyt * STAT5 * STAT5ActEpoR * (p12EpoRpJAK2 + p1EpoRpJAK2)^2 / ((SOCS3 * SOCS3Inh / SOCS3Eqc + 1) * (CIS * CISInh / CISEqc + 1))
14. v_15: pSTAT5 => npSTAT5
   rate = cyt * STAT5Imp * pSTAT5
15. v_16: npSTAT5 => STAT5
   rate = nuc * STAT5Exp * npSTAT5
16. v_17: (nothing) => CISnRNA1
   modifier: npSTAT5 (raises the rate)
   rate = nuc * (-CISRNAEqc) * CISRNATurn * npSTAT5 * (ActD - 1)
17. v_18: CISnRNA1 => CISnRNA2
   rate = nuc * CISnRNA1 * CISRNADelay
18. v_19: CISnRNA2 => CISRNA
   rate = nuc * CISnRNA2 * CISRNADelay
19. v_20: CISRNA => (nothing)
   rate = cyt * CISRNA * CISRNATurn
20. v_21: (nothing) => CIS
   modifier: CISRNA (raises the rate)
   rate = cyt * CISRNA * CISEqc * CISTurn
21. v_22: CIS => (nothing)
   rate = cyt * CIS * CISTurn
22. v_23: (nothing) => SOCS3
   modifier: npSTAT5 (raises the rate)
   rate = cyt * (-SOCS3Eqc) * SOCS3Turn * npSTAT5 * (ActD - 1)
23. v_24: SOCS3 => (nothing)
   rate = cyt * SOCS3 * SOCS3Turn
24. v_25: (nothing) => SOCS3
   rate = cyt * SOCS3oe * SOCS3Eqc * SOCS3Turn * SOCS3EqcOE

Rules and equations
- Epo = epo_level

Parameters
ActD = 0; CISEqc = 0.767539; CISInh = 4.3834e+08; CISRNADelay = 0.119845; CISRNAEqc = 1; CISRNATurn = 0.119809; CISTurn = 0.0178233; DeaEpoRJAKActSHP1 = 0.00088591; EpoRActJAK2 = 0.326238; JAK2ActEpo = 0.052077; SHP1ActEpoR = 1; SHP1Dea = 0.00557393
SOCS3Eqc = 0.162494; SOCS3EqcOE = 828.062; SOCS3Inh = 0.0103414; SOCS3Turn = 0.0806005; SOCS3oe = 0; STAT5ActEpoR = 0.299137; STAT5ActJAK2 = 0.0513254; STAT5Exp = 0.0112157; STAT5Imp = 0.0404763; epo_level = 5; init_EpoRJAK2 = 3.97505; init_SHP1 = 26.7236
init_STAT5 = 79.7242

Initial assignments
- EpoRJAK2 = init_EpoRJAK2
- EpoRpJAK2 = 0
- p1EpoRpJAK2 = 0
- p2EpoRpJAK2 = 0
- p12EpoRpJAK2 = 0
- SHP1 = init_SHP1
- SHP1Act = 0
- STAT5 = init_STAT5
- pSTAT5 = 0
- npSTAT5 = 0
- CISnRNA1 = 0
- CISnRNA2 = 0
- CISRNA = 0
- CIS = 0
- SOCS3 = 0